MNXR161163: Phospholipid: diacylglycerol acyltransferase (20:5(5Z,8Z,11Z,14Z,17Z)/20:5(5Z,8Z,11Z,14Z,17Z)/18:2(9Z,12Z))

Reaction: 1,2-Diacyl-sn-glycerol(20:5(5Z,8Z,11Z,14Z,17Z)/20:5(5Z,8Z,11Z,14Z,17Z)) (MNXM1091561) + Phosphatidylethanolamine(14:0/18:2(9Z,12Z)) (MNXM1093839) = Triacylglycerol (20:5(5Z,8Z,11Z,14Z,17Z)/20:5(5Z,8Z,11Z,14Z,17Z)/18:2(9Z,12Z)) (MNXM1094229) + 1-tetradecanoyl-sn-glycero-3-phosphoethanolamine (MNXM1369092)
Not balanced or not checked.
Compounds:
- 1,2-Diacyl-sn-glycerol(20:5(5Z,8Z,11Z,14Z,17Z)/20:5(5Z,8Z,11Z,14Z,17Z)) (MNXM1091561; biggM:12dgr205n3)
- Phosphatidylethanolamine(14:0/18:2(9Z,12Z)) (MNXM1093839; biggM:pe140182n6)
- Triacylglycerol (20:5(5Z,8Z,11Z,14Z,17Z)/20:5(5Z,8Z,11Z,14Z,17Z)/18:2(9Z,12Z)) (MNXM1094229; biggM:tag205n3205n3182n6)
- 1-tetradecanoyl-sn-glycero-3-phosphoethanolamine (MNXM1369092; chebi:84299), C19H40NO7P, charge 0, SMILES CCCCCCCCCCCCCC(=O)OC[C@@H](O)COP(=O)([O-])OCC[NH3+]

The same reaction in each source database:
- BiGG PLDAGAT_EPA_EPA_LNA_PE_9_c (Phospholipid: diacylglycerol acyltransferase (20:5(5Z,8Z,11Z,14Z,17Z)/20:5(5Z,8Z,11Z,14Z,17Z)/18:2(9Z,12Z))): 1-Acyl-sn-glycero-3-phosphoethanolamine (n-C14:0) + Triacylglycerol (20:5(5Z,8Z,11Z,14Z,17Z)/20:5(5Z,8Z,11Z,14Z,17Z)/18:2(9Z,12Z)) = 1,2-Diacyl-sn-glycerol(20:5(5Z,8Z,11Z,14Z,17Z)/20:5(5Z,8Z,11Z,14Z,17Z)) + Phosphatidylethanolamine(14:0/18:2(9Z,12Z))
